Organism: Xenopus laevis
Source: iPTMnet
Note: the organism is that of the substrates

Substrates (phosphorylation sites) (1):
- cdk1.L (cyclin-dependent kinase 1 L homeolog): T161 (UniProt); PMID 8344251

Enzyme: cak
